Equation: IMP + H2O = 5-formamido-1-(5-phospho-D-ribosyl)imidazole-4-carboxamide
Left side:
- IMP [IMP(2−)]: CHEBI:58053; formula C10H11N4O8P, charge -2; SMILES O=c1[nH]cnc2c1ncn2[C@@H]1O[C@H](COP(=O)([O-])[O-])[C@@H](O)[C@H]1O
- H2O [water]: CHEBI:15377; formula H2O, charge 0; SMILES O
Right side:
- 5-formamido-1-(5-phospho-D-ribosyl)imidazole-4-carboxamide [5-formamido-1-(5-phospho-D-ribosyl)imidazole-4-carboxamide(2−)]: CHEBI:58467; formula C10H13N4O9P, charge -2; SMILES NC(=O)c1ncn([C@@H]2O[C@H](COP(=O)([O-])[O-])[C@@H](O)[C@H]2O)c1NC=O
Reaction SMILES (left to right): O=C1NC=NC2=C1N=CN2[C@@H]1O[C@H](COP(=O)([O-])[O-])[C@@H](O)[C@H]1O.[H]O[H]>>[H]C(=O)NC1=C(C(N)=O)N=CN1[C@@H]1O[C@H](COP(=O)([O-])[O-])[C@@H](O)[C@H]1O
Status: approved, chemically balanced.

- Lysinibacillus sphaericus (strain C3-41): purH (B1HTV8; by sequence model)
- Macrococcoides caseolyticum (strain JCSC5402) (Macrococcus caseolyticus): purH (B9EAZ2; by sequence model)
- Magnetococcus marinus (strain ATCC BAA-1437 / JCM 17883 / MC-1): purH (A0LDB0; by sequence model)
- Mesorhizobium japonicum (strain LMG 29417 / CECT 9101 / MAFF 303099) (Mesorhizobium loti (strain MAFF 303099)): purH (Q98ES7; by sequence model)
- Methanobrevibacter smithii (strain ATCC 35061 / DSM 861 / OCM 144 / PS): purO (A5ULV3; by sequence model)
- Methanocaldococcus jannaschii (strain ATCC 43067 / DSM 2661 / JAL-1 / JCM 10045 / NBRC 100440) (Methanococcus jannaschii): purO (Q58043)
- Methanocella arvoryzae (strain DSM 22066 / NBRC 105507 / MRE50): purO (Q0W6S4; by sequence model)
- Methanococcus aeolicus (strain ATCC BAA-1280 / DSM 17508 / OCM 812 / Nankai-3): purO (A6UV34; by sequence model)
- Methanococcus maripaludis (strain C5 / ATCC BAA-1333): purO (A4FWM4; by sequence model)
- Methanococcus maripaludis (strain C6 / ATCC BAA-1332): purO (A9AA03; by sequence model)
- Methanococcus maripaludis (strain C7 / ATCC BAA-1331): purO (A6VGP7; by sequence model)
- Methanococcus maripaludis (strain DSM 14266 / JCM 13030 / NBRC 101832 / S2 / LL): purO (Q6LXN9; by sequence model)
- Methanococcus vannielii (strain ATCC 35089 / DSM 1224 / JCM 13029 / OCM 148 / SB): purO (A6UPV4; by sequence model)
- Methanopyrus kandleri (strain AV19 / DSM 6324 / JCM 9639 / NBRC 100938): purO (Q8TZ52; by sequence model)
- Methanosphaera stadtmanae (strain ATCC 43021 / DSM 3091 / JCM 11832 / MCB-3): purO (Q2NEI3; by sequence model)
- Methanothermobacter thermautotrophicus (strain ATCC 29096 / DSM 1053 / JCM 10044 / NBRC 100330 / Delta H) (Methanobacterium thermoautotrophicum): purO (O27099; by sequence model)
- Methanothrix thermoacetophila (strain DSM 6194 / JCM 14653 / NBRC 101360 / PT) (Methanosaeta thermophila): purO (A0B9N7; by sequence model)
- Methylobacillus flagellatus (strain ATCC 51484 / DSM 6875 / VKM B-1610 / KT): purH (Q1H4G7; by sequence model)
- Microcystis aeruginosa (strain NIES-843 / IAM M-2473): purH (B0JL55; by sequence model)
- Moorella thermoacetica (strain ATCC 39073 / JCM 9320): purH (Q2RGU9; by sequence model)
- Mus musculus (Mouse): Atic (Q9CWJ9; physiological direction right-to-left; by similarity)
- Mycobacterium bovis (strain ATCC BAA-935 / AF2122/97): purH (P67542; by sequence model)
- Mycobacterium bovis (strain BCG / Pasteur 1173P2): purH (A1KH91; by sequence model)
- Mycobacterium bovis (strain BCG / Tokyo 172 / ATCC 35737 / TMC 1019): purH (C1ALU3; by sequence model)
- Mycobacterium leprae (strain Br4923): purH (B8ZU05; by sequence model)
- Mycobacterium leprae (strain TN): purH (Q9Z5H5; by sequence model)
- Mycobacterium marinum (strain ATCC BAA-535 / M): purH (B2HEC3; by sequence model)
- Mycobacterium sp. (strain JLS): purH (A3Q5N7; by sequence model)
- Mycobacterium sp. (strain KMS): purH (A1UL88; by sequence model)
- Mycobacterium sp. (strain MCS): purH (Q1B3W0; by sequence model)
- Mycobacterium tuberculosis (strain ATCC 25177 / H37Ra): purH (A5U0Z7; by sequence model)
- Mycobacterium tuberculosis (strain ATCC 25618 / H37Rv): purH (P9WHM7; by sequence model)
- Mycobacterium tuberculosis (strain CDC 1551 / Oshkosh): purH (P9WHM6; by sequence model)
- Mycobacterium ulcerans (strain Agy99): purH (A0PWC5; by sequence model)
- Mycolicibacterium paratuberculosis (strain ATCC BAA-968 / K-10) (Mycobacterium paratuberculosis): purH (Q9RAJ5; by sequence model)
- Myxococcus xanthus (strain DK1622): purH (Q1D898; by sequence model)
- Natranaerobius thermophilus (strain ATCC BAA-1301 / DSM 18059 / JW/NM-WN-LF): purH (B2A5W1; by sequence model)
- Natronomonas pharaonis (strain ATCC 35678 / DSM 2160 / CIP 103997 / JCM 8858 / NBRC 14720 / NCIMB 2260 / Gabara) (Halobacterium pharaonis): purO (Q3ITS6; by sequence model)
- Neisseria gonorrhoeae (strain ATCC 700825 / FA 1090): purH (Q5F6T1; by sequence model)
- Neisseria gonorrhoeae (strain NCCP11945): purH (B4RP71; by sequence model)
- Neisseria meningitidis serogroup A / serotype 4A (strain DSM 15465 / Z2491): purH (Q9JUQ8; by sequence model)
- Neisseria meningitidis serogroup B (strain ATCC BAA-335 / MC58): purH (Q9JZM7; by sequence model)
- Neisseria meningitidis serogroup C (strain 053442): purH (A9M4I2; by sequence model)
- Neisseria meningitidis serogroup C / serotype 2a (strain ATCC 700532 / DSM 15464 / FAM18): purH (A1KTP9; by sequence model)
- Nitrosococcus oceani (strain ATCC 19707 / BCRC 17464 / JCM 30415 / NCIMB 11848 / C-107): purH (Q3JC90; by sequence model)
- Nocardioides sp. (strain ATCC BAA-499 / JS614): purH (A1SMP8; by sequence model)
- Nostoc punctiforme (strain ATCC 29133 / PCC 73102): purH (B2IX54; by sequence model)
- Nostoc sp. (strain PCC 7120 / SAG 25.82 / UTEX 2576): purH (Q8YSJ2; by sequence model)
- Oceanobacillus iheyensis (strain DSM 14371 / CIP 107618 / JCM 11309 / KCTC 3954 / HTE831): purH (Q8CXK7; by sequence model)
- Oenococcus oeni (strain ATCC BAA-331 / PSU-1): purH (Q04EU6; by sequence model)
- Paraburkholderia phymatum (strain DSM 17167 / CIP 108236 / LMG 21445 / STM815) (Burkholderia phymatum): purH (B2JGU1; by sequence model)
- Paraburkholderia phytofirmans (strain DSM 17436 / LMG 22146 / PsJN) (Burkholderia phytofirmans): purH (B2SYJ7; by sequence model)
- Paraburkholderia xenovorans (strain LB400): purH (Q13UC4; by sequence model)
- Paracoccus denitrificans (strain Pd 1222): purH (A1B5K8; by sequence model)
- Parasynechococcus marenigrum (strain WH8102): purH (Q7TTX6; by sequence model)
- Parvibaculum lavamentivorans (strain DS-1 / DSM 13023 / NCIMB 13966): purH (A7HSQ6; by sequence model)
- Pasteurella multocida (strain Pm70): purH (P57828; by sequence model)
- Pectobacterium atrosepticum (strain SCRI 1043 / ATCC BAA-672) (Erwinia carotovora subsp. atroseptica): purH (Q6DAL2; by sequence model)
- Pectobacterium carotovorum subsp. carotovorum (strain PC1): purH (C6DHT5; by sequence model)
- Pediococcus pentosaceus (strain ATCC 25745 / CCUG 21536 / LMG 10740 / 183-1w): purH (Q03E83; by sequence model)
- Pelobacter propionicus (strain DSM 2379 / NBRC 103807 / OttBd1): purH (A1AS76; by sequence model)
- Pelodictyon phaeoclathratiforme (strain DSM 5477 / BU-1): purH (B4SDT6; by sequence model)
- Persephonella marina (strain DSM 14350 / EX-H1): purH (C0QRH2; by sequence model)
- Petrotoga mobilis (strain DSM 10674 / SJ95): purH (A9BIX9; by sequence model)
- Photorhabdus laumondii subsp. laumondii (strain DSM 15139 / CIP 105565 / TT01) (Photorhabdus luminescens subsp. laumondii): purH (Q7N954; by sequence model)
- Polynucleobacter asymbioticus (strain DSM 18221 / CIP 109841 / QLW-P1DMWA-1) (Polynucleobacter necessarius subsp. asymbioticus): purH (A4T025; by sequence model)
- Polynucleobacter necessarius subsp. necessarius (strain STIR1): purH (B1XS23; by sequence model)
- Pongo abelii (Sumatran orangutan) (Pongo pygmaeus abelii): ATIC (Q5R5C2; physiological direction right-to-left; by similarity)
- Prochlorococcus marinus (strain AS9601): purH (A2BP65; by sequence model)
- Prochlorococcus marinus (strain MIT 9211): purH (A9BDN8; by sequence model)
- Prochlorococcus marinus (strain MIT 9215): purH (A8G2S6; by sequence model)
- Prochlorococcus marinus (strain MIT 9301): purH (A3PAY7; by sequence model)
- Prochlorococcus marinus (strain MIT 9303): purH (A2CCK6; by sequence model)
- Prochlorococcus marinus (strain MIT 9312): purH (Q31CR6; by sequence model)
- Prochlorococcus marinus (strain MIT 9313): purH (Q7TUM7; by sequence model)
- Prochlorococcus marinus (strain MIT 9515): purH (A2BUP7; by sequence model)
- Prochlorococcus marinus (strain NATL1A): purH (A2C098; by sequence model)
- Prochlorococcus marinus (strain NATL2A): purH (Q46HA8; by sequence model)
- Prochlorococcus marinus (strain SARG / CCMP1375 / SS120): purH (Q7VDS0; by sequence model)
- Prochlorococcus marinus subsp. pastoris (strain CCMP1986 / NIES-2087 / MED4): purH (Q7TUG1; by sequence model)
- Prosthecochloris aestuarii (strain DSM 271 / SK 413): purH (B4S3H9; by sequence model)
- Proteus mirabilis (strain HI4320): purH (B4EYT2; by sequence model)
- Pseudoalteromonas translucida (strain TAC 125): purH (Q3IIC3; by sequence model)
- Pseudomonas aeruginosa (strain ATCC 15692 / DSM 22644 / CIP 104116 / JCM 14847 / LMG 12228 / 1C / PRS 101 / PAO1): purH (Q9HUV9; by sequence model)
- Pseudomonas aeruginosa (strain LESB58): purH (B7V1R6; by sequence model)
- Pseudomonas aeruginosa (strain UCBPP-PA14): purH (Q02FG6; by sequence model)
- Pseudomonas entomophila (strain DSM 28517 / CCUG 61470 / CECT 7985 / L48): purH (Q1I4C1; by sequence model)
- Pseudomonas fluorescens (strain ATCC BAA-477 / NRRL B-23932 / Pf-5): purH (Q4KIX5; by sequence model)
- Pseudomonas fluorescens (strain SBW25): purH (C3K6E0; by sequence model)
- Pseudomonas paraeruginosa (strain DSM 24068 / PA7) (Pseudomonas aeruginosa (strain PA7)): purH (A6VCW0; by sequence model)
- Pseudomonas putida (strain ATCC 47054 / DSM 6125 / CFBP 8728 / NCIMB 11950 / KT2440): purH (Q88DK3; by sequence model)
- Pseudomonas putida (strain ATCC 700007 / DSM 6899 / JCM 31910 / BCRC 17059 / LMG 24140 / F1): purH (A5W9K7; by sequence model)
- Pseudomonas putida (strain GB-1): purH (B0KJZ6; by sequence model)
- Pseudomonas putida (strain W619): purH (B1J5T3; by sequence model)
- Pseudomonas syringae pv. tomato (strain ATCC BAA-871 / DC3000): purH (Q87VR9; by sequence model)
- Psychrobacter arcticus (strain DSM 17307 / VKM B-2377 / 273-4): purH (Q4FRN8; by sequence model)
- Psychrobacter cryohalolentis (strain ATCC BAA-1226 / DSM 17306 / VKM B-2378 / K5): purH (Q1QA75; by sequence model)
- Psychrobacter sp. (strain PRwf-1): purH (A5WFX4; by sequence model)
- Psychromonas ingrahamii (strain DSM 17664 / CCUG 51855 / 37): purH (A1SZJ2; by sequence model)
- Ralstonia nicotianae (strain ATCC BAA-1114 / GMI1000) (Ralstonia solanacearum): purH (Q8Y232; by sequence model)
- Ralstonia pickettii (strain 12J): purH (B2UFL5; by sequence model)
- Rattus norvegicus (Rat): Atic (O35567; physiological direction right-to-left; by similarity)
- Rhizobium etli (strain ATCC 51251 / DSM 11541 / JCM 21823 / NBRC 15573 / CFN 42): purH (Q2K2T6; by sequence model)
- Rhizobium etli (strain CIAT 652): purH (B3PS36; by sequence model)
- Rhizobium johnstonii (strain DSM 114642 / LMG 32736 / 3841) (Rhizobium leguminosarum bv. viciae): purH (Q1MA35; by sequence model)
- Rhizobium leguminosarum bv. trifolii (strain WSM2304): purH (B5ZV31; by sequence model)
- Rhizobium meliloti (strain 1021) (Ensifer meliloti) (Sinorhizobium meliloti): purH (Q92KX6; by sequence model)
- Rhizobium rhizogenes (strain K84 / ATCC BAA-868) (Agrobacterium radiobacter): purH (B9JEU9; by sequence model)
- Rhodopirellula baltica (strain DSM 10527 / NCIMB 13988 / SH1): purH (Q7UKJ8; by sequence model)
- Rhodospirillum rubrum (strain ATCC 11170 / ATH 1.1.1 / DSM 467 / LMG 4362 / NCIMB 8255 / S1): purH (Q2RN46; by sequence model)
- Rippkaea orientalis (strain PCC 8801 / RF-1) (Cyanothece sp. (strain PCC 8801)): purH (B7K3N8; by sequence model)
- Roseobacter denitrificans (strain ATCC 33942 / OCh 114) (Erythrobacter sp. (strain OCh 114)) (Roseobacter denitrificans): purH (Q16CE0; by sequence model)
- Ruegeria pomeroyi (strain ATCC 700808 / DSM 15171 / DSS-3) (Silicibacter pomeroyi): purH (Q5LN38; by sequence model)
- Ruegeria sp. (strain TM1040) (Silicibacter sp.): purH (Q1GKJ2; by sequence model)
- Ruminiclostridium cellulolyticum (strain ATCC 35319 / DSM 5812 / JCM 6584 / H10) (Clostridium cellulolyticum): purH (B8I490; by sequence model)
- Salmonella agona (strain SL483): purH (B5F1I9; by sequence model)
- Salmonella arizonae (strain ATCC BAA-731 / CDC346-86 / RSK2980): purH (A9MHC3; by sequence model)
- Salmonella dublin (strain CT_02021853): purH (B5FQM1; by sequence model)
- Salmonella enteritidis PT4 (strain P125109): purH (B5QYG1; by sequence model)
- Salmonella gallinarum (strain 287/91 / NCTC 13346): purH (B5RFH8; by sequence model)
- Salmonella heidelberg (strain SL476): purH (B4TDF3; by sequence model)
- Salmonella newport (strain SL254): purH (B4T108; by sequence model)
- Salmonella paratyphi A (strain AKU_12601): purH (B5BJS5; by sequence model)
- Salmonella paratyphi A (strain ATCC 9150 / SARB42): purH (Q5PKA9; by sequence model)
- Salmonella paratyphi B (strain ATCC BAA-1250 / SPB7): purH (A9N0L8; by sequence model)
- Salmonella paratyphi C (strain RKS4594): purH (C0Q2T8; by sequence model)
- Salmonella schwarzengrund (strain CVM19633): purH (B4TQL6; by sequence model)
- Salmonella typhi: purH (Q8Z335; by sequence model)
- Salmonella typhimurium (strain LT2 / SGSC1412 / ATCC 700720): purH (P26978; by sequence model)
- Schizosaccharomyces pombe (strain 972 / ATCC 24843) (Fission yeast): ade10 (O74928; by similarity)
- Serratia proteamaculans (strain 568): purH (A8G8G3; by sequence model)
- Shewanella amazonensis (strain ATCC BAA-1098 / SB2B): purH (A1S2J9; by sequence model)
- Shewanella denitrificans (strain OS217 / ATCC BAA-1090 / DSM 15013): purH (Q12IP4; by sequence model)
- Shewanella frigidimarina (strain NCIMB 400): purH (Q088G0; by sequence model)
- Shewanella halifaxensis (strain HAW-EB4): purH (B0TR91; by sequence model)
- Shewanella loihica (strain ATCC BAA-1088 / PV-4): purH (A3QII0; by sequence model)
- Shewanella oneidensis (strain ATCC 700550 / JCM 31522 / CIP 106686 / LMG 19005 / NCIMB 14063 / MR-1): purH (Q8EJM1; by sequence model)
- Shewanella pealeana (strain ATCC 700345 / ANG-SQ1): purH (A8GZM3; by sequence model)
- Shewanella piezotolerans (strain WP3 / JCM 13877): purH (B8CTW4; by sequence model)
- Shewanella sediminis (strain HAW-EB3): purH (A8FQD4; by sequence model)
- Shewanella woodyi (strain ATCC 51908 / MS32): purH (B1KNA0; by sequence model)
- Shigella boydii serotype 18 (strain CDC 3083-94 / BS512): purH (B2TWJ3; by sequence model)
- Shigella boydii serotype 4 (strain Sb227): purH (Q31TZ1; by sequence model)
- Shigella dysenteriae serotype 1 (strain Sd197): purH (Q32AH9; by sequence model)
- Shigella flexneri: purH (Q83IR9; by sequence model)
- Shigella flexneri serotype 5b (strain 8401): purH (Q0SXZ4; by sequence model)
- Shigella sonnei (strain Ss046): purH (Q3YUX8; by sequence model)
- Shouchella clausii (strain KSM-K16) (Alkalihalobacillus clausii): purH (Q5WJ82; by sequence model)
- Sinorhizobium fredii (strain NBRC 101917 / NGR234): purH (C3MAR5; by sequence model)
- Sinorhizobium medicae (strain WSM419) (Ensifer medicae): purH (A6UED3; by sequence model)
- Sodalis glossinidius (strain morsitans): purH (Q2NWQ7; by sequence model)
- Sorangium cellulosum (strain So ce56) (Polyangium cellulosum (strain So ce56)): purH (A9GIT1; by sequence model)
- Staphylococcus aureus (strain COL): purH (Q5HH11; by sequence model)
- Staphylococcus aureus (strain JH1): purH (A6U0P1; by sequence model)
- Staphylococcus aureus (strain JH9): purH (A5IRW0; by sequence model)
- Staphylococcus aureus (strain MRSA252): purH (Q6GI11; by sequence model)
- Staphylococcus aureus (strain MSSA476): purH (Q6GAE0; by sequence model)
- Staphylococcus aureus (strain MW2): purH (Q8NX88; by sequence model)
- Staphylococcus aureus (strain Mu50 / ATCC 700699): purH (P67543; by sequence model)
- Staphylococcus aureus (strain N315): purH (P67544; by sequence model)
- Staphylococcus aureus (strain NCTC 8325 / PS 47): purH (Q2FZI6; by sequence model)
- Staphylococcus aureus (strain Newman): purH (A6QFT1; by sequence model)
- Staphylococcus aureus (strain USA300): purH (Q2FI05; by sequence model)
- Staphylococcus aureus (strain bovine RF122 / ET3-1): purH (Q2YX50; by sequence model)
- Staphylococcus carnosus (strain TM300): purH (B9DQ42; by sequence model)
- Staphylococcus epidermidis (strain ATCC 12228 / FDA PCI 1200): purH (Q8CT27; by sequence model)
- Staphylococcus epidermidis (strain ATCC 35984 / DSM 28319 / BCRC 17069 / CCUG 31568 / BM 3577 / RP62A): purH (Q5HQ97; by sequence model)
- Staphylococcus haemolyticus (strain JCSC1435): purH (Q4L582; by sequence model)
- Staphylococcus saprophyticus subsp. saprophyticus (strain ATCC 15305 / DSM 20229 / NCIMB 8711 / NCTC 7292 / S-41): purH (Q49WJ7; by sequence model)
- Stenotrophomonas maltophilia (strain K279a): purH (B2FJP9; by sequence model)
- Stenotrophomonas maltophilia (strain R551-3): purH (B4SL92; by sequence model)
- Streptococcus agalactiae serotype III (strain NEM316): purH (P67545; by sequence model)
- Streptococcus agalactiae serotype Ia (strain ATCC 27591 / A909 / CDC SS700): purH (Q3K3Z7; by sequence model)
- Streptococcus agalactiae serotype V (strain ATCC BAA-611 / 2603 V/R): purH (P67546; by sequence model)
- Streptococcus equi subsp. equi (strain 4047): purH (C0MB61; by sequence model)
- Streptococcus equi subsp. zooepidemicus (strain H70): purH (C0MC89; by sequence model)
- Streptococcus gordonii (strain Challis / ATCC 35105 / BCRC 15272 / CH1 / DL1 / V288): purH (A8AUA2; by sequence model)
- Streptococcus mutans serotype c (strain ATCC 700610 / UA159): purH (Q8DWK8; by sequence model)
- Streptococcus pneumoniae (strain 70585): purH (C1C9V4; by sequence model)
- Streptococcus pneumoniae (strain ATCC 700669 / Spain 23F-1): purH (B8ZJN3; by sequence model)
- Streptococcus pneumoniae (strain ATCC BAA-255 / R6): purH (Q8DRM1; by sequence model)
- Streptococcus pneumoniae (strain Hungary19A-6): purH (B1I7V8; by sequence model)
- Streptococcus pneumoniae (strain JJA): purH (C1CBM7; by sequence model)
- Streptococcus pneumoniae (strain P1031): purH (C1CHW2; by sequence model)
- Streptococcus pneumoniae (strain Taiwan19F-14): purH (C1CNS9; by sequence model)
- Streptococcus pneumoniae serotype 19F (strain G54): purH (B5E5J9; by sequence model)
- Streptococcus pneumoniae serotype 2 (strain D39 / NCTC 7466): purH (Q04N19; by sequence model)
- Streptococcus pneumoniae serotype 4 (strain ATCC BAA-334 / TIGR4): purH (Q97T99; by sequence model)
- Streptococcus pyogenes serotype M12 (strain MGAS2096): purH (Q1JE78; by sequence model)
- Streptococcus pyogenes serotype M12 (strain MGAS9429): purH (Q1JP34; by sequence model)
- Streptococcus pyogenes serotype M18 (strain MGAS8232): purH (Q8P310; by sequence model)
- Streptococcus pyogenes serotype M2 (strain MGAS10270): purH (Q1JJ80; by sequence model)
- Streptococcus pyogenes serotype M28 (strain MGAS6180): purH (Q48VY9; by sequence model)
- Streptococcus pyogenes serotype M3 (strain ATCC BAA-595 / MGAS315): purH (P0DD60; by sequence model)
- Streptococcus pyogenes serotype M3 (strain SSI-1): purH (P0DD61; by sequence model)
- Streptococcus pyogenes serotype M4 (strain MGAS10750): purH (Q1J934; by sequence model)
- Streptococcus pyogenes serotype M49 (strain NZ131): purH (B5XJ20; by sequence model)
- Streptococcus pyogenes serotype M6 (strain ATCC BAA-946 / MGAS10394): purH (Q5XEF2; by sequence model)
- Streptococcus suis: purH (Q9F1T4; by sequence model)
- Streptococcus suis (strain 05ZYH33): purH (A4VSB5; by sequence model)
- Streptococcus suis (strain 98HAH33): purH (A4VYK5; by sequence model)
- Streptococcus thermophilus (strain ATCC BAA-491 / LMD-9): purH (Q03MZ6; by sequence model)
- Streptococcus uberis (strain ATCC BAA-854 / 0140J): purH (B9DSR6; by sequence model)
- Streptomyces coelicolor (strain ATCC BAA-471 / A3(2) / M145): purH (Q9KY50; by sequence model)
- Stutzerimonas stutzeri (strain A1501) (Pseudomonas stutzeri): purH (A4VPK9; by sequence model)
- Symbiobacterium thermophilum (strain DSM 24528 / JCM 14929 / IAM 14863 / T): purH (Q67KG3; by sequence model)
- Synechococcus elongatus (strain ATCC 33912 / PCC 7942 / FACHB-805) (Anacystis nidulans R2): purH (Q31R91; by sequence model)
- Synechococcus sp. (strain CC9311): purH (Q0IDE8; by sequence model)
- Synechococcus sp. (strain CC9605): purH (Q3AN13; by sequence model)
- Synechococcus sp. (strain CC9902): purH (Q3B083; by sequence model)
- Synechococcus sp. (strain WH7803): purH (A5GIF4; by sequence model)
- Synechocystis sp. (strain ATCC 27184 / PCC 6803 / Kazusa): purH (P74741; by sequence model)
- Syntrophomonas wolfei subsp. wolfei (strain DSM 2245B / Goettingen): purH (Q0AW31; by sequence model)
- Syntrophotalea carbinolica (strain DSM 2380 / NBRC 103641 / GraBd1) (Pelobacter carbinolicus): purH (Q3A2D6; by sequence model)
- Thermoanaerobacter pseudethanolicus (strain ATCC 33223 / 39E) (Clostridium thermohydrosulfuricum): purH (B0KBQ1; by sequence model)
- Thermoanaerobacter sp. (strain X514): purH (B0K3Q8; by sequence model)
- Thermococcus kodakarensis (strain ATCC BAA-918 / JCM 12380 / KOD1) (Pyrococcus kodakaraensis (strain KOD1)): purO (Q5JD29; by sequence model)
- Thermodesulfovibrio yellowstonii (strain ATCC 51303 / DSM 11347 / YP87): purH (B5YLE5; by sequence model)
- Thermosynechococcus vestitus (strain NIES-2133 / IAM M-273 / BP-1): purH (Q8DIN5; by sequence model)
- Thermotoga maritima (strain ATCC 43589 / DSM 3109 / JCM 10099 / NBRC 100826 / MSB8): purH (Q9X0X6; by sequence model)
- Tolumonas auensis (strain DSM 9187 / NBRC 110442 / TA 4): purH (C4LA41; by sequence model)
- Trichlorobacter lovleyi (strain ATCC BAA-1151 / DSM 17278 / SZ) (Geobacter lovleyi): purH (B3E7F6; by sequence model)
- Trichodesmium erythraeum (strain IMS101): purH (Q116T4; by sequence model)
- Trichormus variabilis (strain ATCC 29413 / PCC 7937) (Anabaena variabilis): purH (Q3M6G3; by sequence model)
- Variovorax paradoxus (strain S110): purH (C5CL84; by sequence model)
- Vibrio atlanticus (strain LGP32) (Vibrio splendidus (strain Mel32)): purH (B7VM57; by sequence model)
- Vibrio campbellii (strain ATCC BAA-1116): purH (A7MXG0; by sequence model)
- Vibrio cholerae serotype O1 (strain ATCC 39315 / El Tor Inaba N16961): purH (Q9KV80; by sequence model)
- Vibrio cholerae serotype O1 (strain ATCC 39541 / Classical Ogawa 395 / O395): purH (A5F3U8; by sequence model)
- Vibrio cholerae serotype O1 (strain M66-2): purH (C3LQN2; by sequence model)
- Vibrio parahaemolyticus serotype O3:K6 (strain RIMD 2210633): purH (Q87KT0; by sequence model)
- Vibrio vulnificus (strain CMCP6): purH (Q8DD06; by sequence model)
- Vibrio vulnificus (strain YJ016): purH (Q7MGT5; by sequence model)
- Wigglesworthia glossinidia brevipalpis: purH (Q8D244; by sequence model)
- Xanthomonas campestris pv. campestris (strain 8004): purH (Q4UZD2; by sequence model)
- Xanthomonas campestris pv. campestris (strain ATCC 33913 / DSM 3586 / NCPPB 528 / LMG 568 / P 25): purH (Q8PD47; by sequence model)
- Xanthomonas campestris pv. campestris (strain B100): purH (B0RN27; by sequence model)
- Xanthomonas citri pv. citri (strain 306): purH (Q8PQ19; by sequence model)
- Xanthomonas euvesicatoria pv. vesicatoria (strain 85-10) (Xanthomonas campestris pv. vesicatoria): purH (Q3BY85; by sequence model)
- Xanthomonas oryzae pv. oryzae (strain KACC10331 / KXO85): purH (Q5H5H7; by sequence model)
- Xanthomonas oryzae pv. oryzae (strain MAFF 311018): purH (Q2P866; by sequence model)
- Xanthomonas oryzae pv. oryzae (strain PXO99A): purH (B2SRB2; by sequence model)
- Xylella fastidiosa (strain 9a5c): purH (Q9PC10; by sequence model)
- Xylella fastidiosa (strain M12): purH (B0U7A0; by sequence model)
- Xylella fastidiosa (strain M23): purH (B2I4L7; by sequence model)
- Xylella fastidiosa (strain Temecula1 / ATCC 700964): purH (Q87D58; by sequence model)
- Yersinia enterocolitica serotype O:8 / biotype 1B (strain NCTC 13174 / 8081): purH (A1JIJ7; by sequence model)
- Yersinia pestis: purH (Q8ZAR3; by sequence model)
- Yersinia pestis (strain Pestoides F): purH (A4TS14; by sequence model)
- Yersinia pestis bv. Antiqua (strain Angola): purH (A9R8E1; by sequence model)
- Yersinia pestis bv. Antiqua (strain Antiqua): purH (Q1C1V9; by sequence model)
- Yersinia pestis bv. Antiqua (strain Nepal516): purH (Q1CN60; by sequence model)
- Yersinia pseudotuberculosis serotype I (strain IP32953): purH (Q66FN5; by sequence model)
- Yersinia pseudotuberculosis serotype IB (strain PB1/+): purH (B2K130; by sequence model)
- Yersinia pseudotuberculosis serotype O:1b (strain IP 31758): purH (A7FNG6; by sequence model)
- Yersinia pseudotuberculosis serotype O:3 (strain YPIII): purH (B1JJL6; by sequence model)

Literature: PMID:14756554, PMID:13502325, PMID:21956117

Enzyme classification: EC 3.5.4.10, IMP cyclohydrolase
Gene Ontology function: GO:0003937 IMP cyclohydrolase activity
Cross-references: Reactome R-HSA-73797.4; EcoCyc IMPCYCLOHYDROLASE-RXN; MetaCyc IMPCYCLOHYDROLASE-RXN; KEGG R01127
Rhea entry RHEA:18445. (part 2 of 2)
